# Nicomorphine (INN)
KEGG drug D07285

[Properties]
- Formula: C29H25N3O5
- Exact mass: 495.1794
- Mol weight: 495.52

[Efficacy]
- Analgesic (narcotic)

[Targets]
- OPRM1

[Pathways of the targets]
- Neuroactive ligand-receptor interaction (hsa04080)

[Interactions]
- Drug interaction

[Class]
- Analgesic
- DG01984  Opioid analgesics

[Classification]
- Anatomical Therapeutic Chemical (ATC) classification > N NERVOUS SYSTEM > N02 ANALGESICS > N02A OPIOIDS > N02AA Natural opium alkaloids > N02AA04 Nicomorphine
- Drug groups > Analgesic > DG01984  Opioid analgesics > DG00812  Nicomorphine
- Target-based classification of drugs > G Protein-coupled receptors > Rhodopsin family > Opioid > OPRM1
- Prodrugs [br08324.html]
- Narcotics and psychotropics in Japan [br08308.html] > Narcotics by Control Act Article 2 Table 1 (76 substances)

[Comment]
- Opium alkaloid
- Active form of prodrug: Morphine
- ATC code: N02AA04
- Chemical structure group: DG00812

[Cross-references]
- CAS: 639-48-5
- PubChem: 51091622
- LigandBox: D07285
- NIKKAJI: J7.049A
